Organism: Homo sapiens
Source: DIANA-TarBase

Experimentally supported targets (24):
WDFY3, PHF3, EML5, RSRP1, HSD17B12, EPG5, SYNE2, WSCD2, PDS5B, MOXD1, TMEM167A, CUEDC1, KLHL9, DPF3, TBC1D15, USP9X, OXA1L, ODF2L, BRAF, MAP2, PTPRJ, DOCK11, GALNT8, PCLO

microRNA: hsa-miR-4693-5p
